Text mining of the figure suggests these Homo sapiens genes: ACHE, LRP4, MUSK

Caption: General organization and function of mammalian neuromuscular junction (NMJ). Left: Scheme showing a motor axon, which branches and forms NMJs to innervate skeletal muscle fibers. Sub-synaptic (or fundamental) nuclei are seen underneath the NMJ. Right: Enlarged view of NMJ, showing capping Schwann cells in close contact with the muscle and axon, the junctional folds and the accumulation of synaptic proteins at the post-synaptic muscle membrane, and the liberation of synaptic vesicles at the pre-synaptic membrane upon action potential arrival. ACh, acetylcholine; AChE, acetylcholinesterase; AChR, acetylcholine receptor; AP, action potential; EPP, endplate potential; LRP4, LDL Receptor Related Protein 4; VGSC, voltage-gated sodium channel.
Paper: The TOR Pathway at the Neuromuscular Junction: More Than a Metabolic Player?. Perrine Castets, et al. Front Mol Neurosci. 2020;13:162. PMC7485269, F1
Pathway figure: General organization and function of mammalian neuromuscular junction (NMJ)
